Organism: Glaesserella parasuis serovar 5 (strain SH0165) (Haemophilus parasuis)

Sub-pathway: protein N(6)-(lipoyl)lysine from octanoyl-[acyl-carrier-protein]
Step 2 of 2: Lipoyl synthase, gene lipA (HAPS_1235), UniProt B8F679, EC 2.8.1.8
  [[Fe-S] cluster scaffold protein carrying a second [4Fe-4S](2+) cluster] + N(6)-octanoyl-L-lysyl-[protein] + 2 oxidized [2Fe-2S]-[ferredoxin] + 2 S-adenosyl-L-methionine + 4 H(+) = [[Fe-S] cluster scaffold protein] + N(6)-[(R)-dihydrolipoyl]-L-lysyl-[protein] + 4 Fe(3+) + 2 hydrogen sulfide + 2 5'-deoxyadenosine + 2 L-methionine + 2 reduced [2Fe-2S]-[ferredoxin] [RHEA:16585]
  Cofactors: [4Fe-4S] cluster
  Location: Cytoplasm
  Evidence for the pathway: by sequence model

Pathway: protein lipoylation via endogenous pathway (protein modification) in Glaesserella parasuis serovar 5 (strain SH0165) (Haemophilus parasuis).
